Curated chemical-gene interactions, Comparative Toxicogenomics Database (part 68 of 110)
Organism: Homo sapiens

- [NOG protein co-treated with entinostat co-treated with the compound co-treated with 4-(5-benzo(1,3)dioxol-5-yl-4-pyridin-2-yl-1H-imidazol-2-yl)benzamide] results in increased expression of SREBF1 mRNA (PMID 27188386)
- [NOG protein co-treated with entinostat co-treated with the compound co-treated with 4-(5-benzo(1,3)dioxol-5-yl-4-pyridin-2-yl-1H-imidazol-2-yl)benzamide] results in increased expression of SRPX mRNA (PMID 27188386)
- [NOG protein co-treated with entinostat co-treated with the compound co-treated with 4-(5-benzo(1,3)dioxol-5-yl-4-pyridin-2-yl-1H-imidazol-2-yl)benzamide] results in increased expression of SSTR2 mRNA (PMID 27188386)
- [NOG protein co-treated with entinostat co-treated with the compound co-treated with 4-(5-benzo(1,3)dioxol-5-yl-4-pyridin-2-yl-1H-imidazol-2-yl)benzamide] results in increased expression of STAR mRNA (PMID 27188386)
- [NOG protein co-treated with entinostat co-treated with the compound co-treated with 4-(5-benzo(1,3)dioxol-5-yl-4-pyridin-2-yl-1H-imidazol-2-yl)benzamide] results in increased expression of STAT6 mRNA (PMID 27188386)
- [NOG protein co-treated with entinostat co-treated with the compound co-treated with 4-(5-benzo(1,3)dioxol-5-yl-4-pyridin-2-yl-1H-imidazol-2-yl)benzamide] results in increased expression of STC2 mRNA (PMID 27188386)
- [NOG protein co-treated with entinostat co-treated with the compound co-treated with 4-(5-benzo(1,3)dioxol-5-yl-4-pyridin-2-yl-1H-imidazol-2-yl)benzamide] results in increased expression of STEAP1 mRNA (PMID 27188386)
- [NOG protein co-treated with entinostat co-treated with the compound co-treated with 4-(5-benzo(1,3)dioxol-5-yl-4-pyridin-2-yl-1H-imidazol-2-yl)benzamide] results in increased expression of STEAP2 mRNA (PMID 27188386)
- [NOG protein co-treated with entinostat co-treated with the compound co-treated with 4-(5-benzo(1,3)dioxol-5-yl-4-pyridin-2-yl-1H-imidazol-2-yl)benzamide] results in increased expression of STEAP3 mRNA (PMID 27188386)
- [NOG protein co-treated with entinostat co-treated with the compound co-treated with 4-(5-benzo(1,3)dioxol-5-yl-4-pyridin-2-yl-1H-imidazol-2-yl)benzamide] results in increased expression of STRA6 mRNA (PMID 27188386)
- [NOG protein co-treated with entinostat co-treated with the compound co-treated with 4-(5-benzo(1,3)dioxol-5-yl-4-pyridin-2-yl-1H-imidazol-2-yl)benzamide] results in increased expression of SULT1A1 mRNA (PMID 27188386)
- [NOG protein co-treated with entinostat co-treated with the compound co-treated with 4-(5-benzo(1,3)dioxol-5-yl-4-pyridin-2-yl-1H-imidazol-2-yl)benzamide] results in increased expression of SULT1A2 mRNA (PMID 27188386)
- [NOG protein co-treated with entinostat co-treated with the compound co-treated with 4-(5-benzo(1,3)dioxol-5-yl-4-pyridin-2-yl-1H-imidazol-2-yl)benzamide] results in increased expression of SULT1C2 mRNA (PMID 27188386)
- [NOG protein co-treated with entinostat co-treated with the compound co-treated with 4-(5-benzo(1,3)dioxol-5-yl-4-pyridin-2-yl-1H-imidazol-2-yl)benzamide] results in increased expression of SUSD2 mRNA (PMID 27188386)
- [NOG protein co-treated with entinostat co-treated with the compound co-treated with 4-(5-benzo(1,3)dioxol-5-yl-4-pyridin-2-yl-1H-imidazol-2-yl)benzamide] results in increased expression of SUSD3 mRNA (PMID 27188386)
- [NOG protein co-treated with entinostat co-treated with the compound co-treated with 4-(5-benzo(1,3)dioxol-5-yl-4-pyridin-2-yl-1H-imidazol-2-yl)benzamide] results in increased expression of SVOPL mRNA (PMID 27188386)
- [NOG protein co-treated with entinostat co-treated with the compound co-treated with 4-(5-benzo(1,3)dioxol-5-yl-4-pyridin-2-yl-1H-imidazol-2-yl)benzamide] results in increased expression of SYK mRNA (PMID 27188386)
- [NOG protein co-treated with entinostat co-treated with the compound co-treated with 4-(5-benzo(1,3)dioxol-5-yl-4-pyridin-2-yl-1H-imidazol-2-yl)benzamide] results in increased expression of SYNGR1 mRNA (PMID 27188386)
- [NOG protein co-treated with entinostat co-treated with the compound co-treated with 4-(5-benzo(1,3)dioxol-5-yl-4-pyridin-2-yl-1H-imidazol-2-yl)benzamide] results in increased expression of SYNM mRNA (PMID 27188386)
- [NOG protein co-treated with entinostat co-treated with the compound co-treated with 4-(5-benzo(1,3)dioxol-5-yl-4-pyridin-2-yl-1H-imidazol-2-yl)benzamide] results in increased expression of SYT2 mRNA (PMID 27188386)
- [NOG protein co-treated with entinostat co-treated with the compound co-treated with 4-(5-benzo(1,3)dioxol-5-yl-4-pyridin-2-yl-1H-imidazol-2-yl)benzamide] results in increased expression of TAC1 mRNA (PMID 27188386)
- [NOG protein co-treated with entinostat co-treated with the compound co-treated with 4-(5-benzo(1,3)dioxol-5-yl-4-pyridin-2-yl-1H-imidazol-2-yl)benzamide] results in increased expression of TACC1 mRNA (PMID 27188386)
- [NOG protein co-treated with entinostat co-treated with the compound co-treated with 4-(5-benzo(1,3)dioxol-5-yl-4-pyridin-2-yl-1H-imidazol-2-yl)benzamide] results in increased expression of TAFA2 mRNA (PMID 27188386)
- [NOG protein co-treated with entinostat co-treated with the compound co-treated with 4-(5-benzo(1,3)dioxol-5-yl-4-pyridin-2-yl-1H-imidazol-2-yl)benzamide] results in increased expression of TAFA4 mRNA (PMID 27188386)
- [NOG protein co-treated with entinostat co-treated with the compound co-treated with 4-(5-benzo(1,3)dioxol-5-yl-4-pyridin-2-yl-1H-imidazol-2-yl)benzamide] results in increased expression of TARS1 mRNA (PMID 27188386)
- [NOG protein co-treated with entinostat co-treated with the compound co-treated with 4-(5-benzo(1,3)dioxol-5-yl-4-pyridin-2-yl-1H-imidazol-2-yl)benzamide] results in increased expression of TC2N mRNA (PMID 27188386)
- [NOG protein co-treated with entinostat co-treated with the compound co-treated with 4-(5-benzo(1,3)dioxol-5-yl-4-pyridin-2-yl-1H-imidazol-2-yl)benzamide] results in increased expression of TCF24 mRNA (PMID 27188386)
- [NOG protein co-treated with entinostat co-treated with the compound co-treated with 4-(5-benzo(1,3)dioxol-5-yl-4-pyridin-2-yl-1H-imidazol-2-yl)benzamide] results in increased expression of TCF7L1 mRNA (PMID 27188386)
- [NOG protein co-treated with entinostat co-treated with the compound co-treated with 4-(5-benzo(1,3)dioxol-5-yl-4-pyridin-2-yl-1H-imidazol-2-yl)benzamide] results in increased expression of TCIRG1 mRNA (PMID 27188386)
- [NOG protein co-treated with entinostat co-treated with the compound co-treated with 4-(5-benzo(1,3)dioxol-5-yl-4-pyridin-2-yl-1H-imidazol-2-yl)benzamide] results in increased expression of TDRD12 mRNA (PMID 27188386)
- [NOG protein co-treated with entinostat co-treated with the compound co-treated with 4-(5-benzo(1,3)dioxol-5-yl-4-pyridin-2-yl-1H-imidazol-2-yl)benzamide] results in increased expression of TDRP mRNA (PMID 27188386)
- [NOG protein co-treated with entinostat co-treated with the compound co-treated with 4-(5-benzo(1,3)dioxol-5-yl-4-pyridin-2-yl-1H-imidazol-2-yl)benzamide] results in increased expression of TENT5B mRNA (PMID 27188386)
- [NOG protein co-treated with entinostat co-treated with the compound co-treated with 4-(5-benzo(1,3)dioxol-5-yl-4-pyridin-2-yl-1H-imidazol-2-yl)benzamide] results in increased expression of TESC mRNA (PMID 27188386)
- [NOG protein co-treated with entinostat co-treated with the compound co-treated with 4-(5-benzo(1,3)dioxol-5-yl-4-pyridin-2-yl-1H-imidazol-2-yl)benzamide] results in increased expression of TES mRNA (PMID 27188386)
- [NOG protein co-treated with entinostat co-treated with the compound co-treated with 4-(5-benzo(1,3)dioxol-5-yl-4-pyridin-2-yl-1H-imidazol-2-yl)benzamide] results in increased expression of TEX15 mRNA (PMID 27188386)
- [NOG protein co-treated with entinostat co-treated with the compound co-treated with 4-(5-benzo(1,3)dioxol-5-yl-4-pyridin-2-yl-1H-imidazol-2-yl)benzamide] results in increased expression of TFAP2A mRNA (PMID 27188386)
- [NOG protein co-treated with entinostat co-treated with the compound co-treated with 4-(5-benzo(1,3)dioxol-5-yl-4-pyridin-2-yl-1H-imidazol-2-yl)benzamide] results in increased expression of TFAP2C mRNA (PMID 27188386)
- [NOG protein co-treated with entinostat co-treated with the compound co-treated with 4-(5-benzo(1,3)dioxol-5-yl-4-pyridin-2-yl-1H-imidazol-2-yl)benzamide] results in increased expression of TFCP2L1 mRNA (PMID 27188386)
- [NOG protein co-treated with entinostat co-treated with the compound co-treated with 4-(5-benzo(1,3)dioxol-5-yl-4-pyridin-2-yl-1H-imidazol-2-yl)benzamide] results in increased expression of TFPI2 mRNA (PMID 27188386)
- [NOG protein co-treated with entinostat co-treated with the compound co-treated with 4-(5-benzo(1,3)dioxol-5-yl-4-pyridin-2-yl-1H-imidazol-2-yl)benzamide] results in increased expression of TGFB1I1 mRNA (PMID 27188386)
- [NOG protein co-treated with entinostat co-treated with the compound co-treated with 4-(5-benzo(1,3)dioxol-5-yl-4-pyridin-2-yl-1H-imidazol-2-yl)benzamide] results in increased expression of THBS2 mRNA (PMID 27188386)
- [NOG protein co-treated with entinostat co-treated with the compound co-treated with 4-(5-benzo(1,3)dioxol-5-yl-4-pyridin-2-yl-1H-imidazol-2-yl)benzamide] results in increased expression of THEMIS2 mRNA (PMID 27188386)
- [NOG protein co-treated with entinostat co-treated with the compound co-treated with 4-(5-benzo(1,3)dioxol-5-yl-4-pyridin-2-yl-1H-imidazol-2-yl)benzamide] results in increased expression of THRB mRNA (PMID 27188386)
- [NOG protein co-treated with entinostat co-treated with the compound co-treated with 4-(5-benzo(1,3)dioxol-5-yl-4-pyridin-2-yl-1H-imidazol-2-yl)benzamide] results in increased expression of THSD4 mRNA (PMID 27188386)
- [NOG protein co-treated with entinostat co-treated with the compound co-treated with 4-(5-benzo(1,3)dioxol-5-yl-4-pyridin-2-yl-1H-imidazol-2-yl)benzamide] results in increased expression of THSD7A mRNA (PMID 27188386)
- [NOG protein co-treated with entinostat co-treated with the compound co-treated with 4-(5-benzo(1,3)dioxol-5-yl-4-pyridin-2-yl-1H-imidazol-2-yl)benzamide] results in increased expression of TIMM44 mRNA (PMID 27188386)
- [NOG protein co-treated with entinostat co-treated with the compound co-treated with 4-(5-benzo(1,3)dioxol-5-yl-4-pyridin-2-yl-1H-imidazol-2-yl)benzamide] results in increased expression of TIMP4 mRNA (PMID 27188386)
- [NOG protein co-treated with entinostat co-treated with the compound co-treated with 4-(5-benzo(1,3)dioxol-5-yl-4-pyridin-2-yl-1H-imidazol-2-yl)benzamide] results in increased expression of TJP3 mRNA (PMID 27188386)
- [NOG protein co-treated with entinostat co-treated with the compound co-treated with 4-(5-benzo(1,3)dioxol-5-yl-4-pyridin-2-yl-1H-imidazol-2-yl)benzamide] results in increased expression of TLE2 mRNA (PMID 27188386)
- [NOG protein co-treated with entinostat co-treated with the compound co-treated with 4-(5-benzo(1,3)dioxol-5-yl-4-pyridin-2-yl-1H-imidazol-2-yl)benzamide] results in increased expression of TLL2 mRNA (PMID 27188386)
- [NOG protein co-treated with entinostat co-treated with the compound co-treated with 4-(5-benzo(1,3)dioxol-5-yl-4-pyridin-2-yl-1H-imidazol-2-yl)benzamide] results in increased expression of TMED5 mRNA (PMID 27188386)
- [NOG protein co-treated with entinostat co-treated with the compound co-treated with 4-(5-benzo(1,3)dioxol-5-yl-4-pyridin-2-yl-1H-imidazol-2-yl)benzamide] results in increased expression of TMEFF2 mRNA (PMID 27188386)
- [NOG protein co-treated with entinostat co-treated with the compound co-treated with 4-(5-benzo(1,3)dioxol-5-yl-4-pyridin-2-yl-1H-imidazol-2-yl)benzamide] results in increased expression of TMEM125 mRNA (PMID 27188386)
- [NOG protein co-treated with entinostat co-treated with the compound co-treated with 4-(5-benzo(1,3)dioxol-5-yl-4-pyridin-2-yl-1H-imidazol-2-yl)benzamide] results in increased expression of TMEM144 mRNA (PMID 27188386)
- [NOG protein co-treated with entinostat co-treated with the compound co-treated with 4-(5-benzo(1,3)dioxol-5-yl-4-pyridin-2-yl-1H-imidazol-2-yl)benzamide] results in increased expression of TMEM200B mRNA (PMID 27188386)
- [NOG protein co-treated with entinostat co-treated with the compound co-treated with 4-(5-benzo(1,3)dioxol-5-yl-4-pyridin-2-yl-1H-imidazol-2-yl)benzamide] results in increased expression of TMEM220 mRNA (PMID 27188386)
- [NOG protein co-treated with entinostat co-treated with the compound co-treated with 4-(5-benzo(1,3)dioxol-5-yl-4-pyridin-2-yl-1H-imidazol-2-yl)benzamide] results in increased expression of TMEM268 mRNA (PMID 27188386)
- [NOG protein co-treated with entinostat co-treated with the compound co-treated with 4-(5-benzo(1,3)dioxol-5-yl-4-pyridin-2-yl-1H-imidazol-2-yl)benzamide] results in increased expression of TMEM30B mRNA (PMID 27188386)
- [NOG protein co-treated with entinostat co-treated with the compound co-treated with 4-(5-benzo(1,3)dioxol-5-yl-4-pyridin-2-yl-1H-imidazol-2-yl)benzamide] results in increased expression of TMEM37 mRNA (PMID 27188386)
- [NOG protein co-treated with entinostat co-treated with the compound co-treated with 4-(5-benzo(1,3)dioxol-5-yl-4-pyridin-2-yl-1H-imidazol-2-yl)benzamide] results in increased expression of TMEM64 mRNA (PMID 27188386)
- [NOG protein co-treated with entinostat co-treated with the compound co-treated with 4-(5-benzo(1,3)dioxol-5-yl-4-pyridin-2-yl-1H-imidazol-2-yl)benzamide] results in increased expression of TMOD1 mRNA (PMID 27188386)
- [NOG protein co-treated with entinostat co-treated with the compound co-treated with 4-(5-benzo(1,3)dioxol-5-yl-4-pyridin-2-yl-1H-imidazol-2-yl)benzamide] results in increased expression of TMPRSS11E mRNA (PMID 27188386)
- [NOG protein co-treated with entinostat co-treated with the compound co-treated with 4-(5-benzo(1,3)dioxol-5-yl-4-pyridin-2-yl-1H-imidazol-2-yl)benzamide] results in increased expression of TMPRSS2 mRNA (PMID 27188386)
- [NOG protein co-treated with entinostat co-treated with the compound co-treated with 4-(5-benzo(1,3)dioxol-5-yl-4-pyridin-2-yl-1H-imidazol-2-yl)benzamide] results in increased expression of TNFRSF10A mRNA (PMID 27188386)
- [NOG protein co-treated with entinostat co-treated with the compound co-treated with 4-(5-benzo(1,3)dioxol-5-yl-4-pyridin-2-yl-1H-imidazol-2-yl)benzamide] results in increased expression of TNFRSF10C mRNA (PMID 27188386)
- [NOG protein co-treated with entinostat co-treated with the compound co-treated with 4-(5-benzo(1,3)dioxol-5-yl-4-pyridin-2-yl-1H-imidazol-2-yl)benzamide] results in increased expression of TNFRSF12A mRNA (PMID 27188386)
- [NOG protein co-treated with entinostat co-treated with the compound co-treated with 4-(5-benzo(1,3)dioxol-5-yl-4-pyridin-2-yl-1H-imidazol-2-yl)benzamide] results in increased expression of TNFRSF8 mRNA (PMID 27188386)
- [NOG protein co-treated with entinostat co-treated with the compound co-treated with 4-(5-benzo(1,3)dioxol-5-yl-4-pyridin-2-yl-1H-imidazol-2-yl)benzamide] results in increased expression of TNFSF11 mRNA (PMID 27188386)
- [NOG protein co-treated with entinostat co-treated with the compound co-treated with 4-(5-benzo(1,3)dioxol-5-yl-4-pyridin-2-yl-1H-imidazol-2-yl)benzamide] results in increased expression of TNFSF9 mRNA (PMID 27188386)
- [NOG protein co-treated with entinostat co-treated with the compound co-treated with 4-(5-benzo(1,3)dioxol-5-yl-4-pyridin-2-yl-1H-imidazol-2-yl)benzamide] results in increased expression of TNIK mRNA (PMID 27188386)
- [NOG protein co-treated with entinostat co-treated with the compound co-treated with 4-(5-benzo(1,3)dioxol-5-yl-4-pyridin-2-yl-1H-imidazol-2-yl)benzamide] results in increased expression of TNMD mRNA (PMID 27188386)
- [NOG protein co-treated with entinostat co-treated with the compound co-treated with 4-(5-benzo(1,3)dioxol-5-yl-4-pyridin-2-yl-1H-imidazol-2-yl)benzamide] results in increased expression of TNNC2 mRNA (PMID 27188386)
- [NOG protein co-treated with entinostat co-treated with the compound co-treated with 4-(5-benzo(1,3)dioxol-5-yl-4-pyridin-2-yl-1H-imidazol-2-yl)benzamide] results in increased expression of TNN mRNA (PMID 27188386)
- [NOG protein co-treated with entinostat co-treated with the compound co-treated with 4-(5-benzo(1,3)dioxol-5-yl-4-pyridin-2-yl-1H-imidazol-2-yl)benzamide] results in increased expression of TOX mRNA (PMID 27188386)
- [NOG protein co-treated with entinostat co-treated with the compound co-treated with 4-(5-benzo(1,3)dioxol-5-yl-4-pyridin-2-yl-1H-imidazol-2-yl)benzamide] results in increased expression of TPD52L1 mRNA (PMID 27188386)
- [NOG protein co-treated with entinostat co-treated with the compound co-treated with 4-(5-benzo(1,3)dioxol-5-yl-4-pyridin-2-yl-1H-imidazol-2-yl)benzamide] results in increased expression of TRIB3 mRNA (PMID 27188386)
- [NOG protein co-treated with entinostat co-treated with the compound co-treated with 4-(5-benzo(1,3)dioxol-5-yl-4-pyridin-2-yl-1H-imidazol-2-yl)benzamide] results in increased expression of TRIM14 mRNA (PMID 27188386)
- [NOG protein co-treated with entinostat co-treated with the compound co-treated with 4-(5-benzo(1,3)dioxol-5-yl-4-pyridin-2-yl-1H-imidazol-2-yl)benzamide] results in increased expression of TRIM22 mRNA (PMID 27188386)
- [NOG protein co-treated with entinostat co-treated with the compound co-treated with 4-(5-benzo(1,3)dioxol-5-yl-4-pyridin-2-yl-1H-imidazol-2-yl)benzamide] results in increased expression of TRIM24 mRNA (PMID 27188386)
- [NOG protein co-treated with entinostat co-treated with the compound co-treated with 4-(5-benzo(1,3)dioxol-5-yl-4-pyridin-2-yl-1H-imidazol-2-yl)benzamide] results in increased expression of TRIM25 mRNA (PMID 27188386)
- [NOG protein co-treated with entinostat co-treated with the compound co-treated with 4-(5-benzo(1,3)dioxol-5-yl-4-pyridin-2-yl-1H-imidazol-2-yl)benzamide] results in increased expression of TRIM69 mRNA (PMID 27188386)
- [NOG protein co-treated with entinostat co-treated with the compound co-treated with 4-(5-benzo(1,3)dioxol-5-yl-4-pyridin-2-yl-1H-imidazol-2-yl)benzamide] results in increased expression of TRIM6 mRNA (PMID 27188386)
- [NOG protein co-treated with entinostat co-treated with the compound co-treated with 4-(5-benzo(1,3)dioxol-5-yl-4-pyridin-2-yl-1H-imidazol-2-yl)benzamide] results in increased expression of TRIML2 mRNA (PMID 27188386)
- [NOG protein co-treated with entinostat co-treated with the compound co-treated with 4-(5-benzo(1,3)dioxol-5-yl-4-pyridin-2-yl-1H-imidazol-2-yl)benzamide] results in increased expression of TRNP1 mRNA (PMID 27188386)
- [NOG protein co-treated with entinostat co-treated with the compound co-treated with 4-(5-benzo(1,3)dioxol-5-yl-4-pyridin-2-yl-1H-imidazol-2-yl)benzamide] results in increased expression of TRPC6 mRNA (PMID 27188386)
- [NOG protein co-treated with entinostat co-treated with the compound co-treated with 4-(5-benzo(1,3)dioxol-5-yl-4-pyridin-2-yl-1H-imidazol-2-yl)benzamide] results in increased expression of TRPS1 mRNA (PMID 27188386)
- [NOG protein co-treated with entinostat co-treated with the compound co-treated with 4-(5-benzo(1,3)dioxol-5-yl-4-pyridin-2-yl-1H-imidazol-2-yl)benzamide] results in increased expression of TSPO mRNA (PMID 27188386)
- [NOG protein co-treated with entinostat co-treated with the compound co-treated with 4-(5-benzo(1,3)dioxol-5-yl-4-pyridin-2-yl-1H-imidazol-2-yl)benzamide] results in increased expression of TTC29 mRNA (PMID 27188386)
- [NOG protein co-treated with entinostat co-treated with the compound co-treated with 4-(5-benzo(1,3)dioxol-5-yl-4-pyridin-2-yl-1H-imidazol-2-yl)benzamide] results in increased expression of TTC39A mRNA (PMID 27188386)
- [NOG protein co-treated with entinostat co-treated with the compound co-treated with 4-(5-benzo(1,3)dioxol-5-yl-4-pyridin-2-yl-1H-imidazol-2-yl)benzamide] results in increased expression of TTC39B mRNA (PMID 27188386)
- [NOG protein co-treated with entinostat co-treated with the compound co-treated with 4-(5-benzo(1,3)dioxol-5-yl-4-pyridin-2-yl-1H-imidazol-2-yl)benzamide] results in increased expression of TTYH2 mRNA (PMID 27188386)
- [NOG protein co-treated with entinostat co-treated with the compound co-treated with 4-(5-benzo(1,3)dioxol-5-yl-4-pyridin-2-yl-1H-imidazol-2-yl)benzamide] results in increased expression of TUBB2A mRNA (PMID 27188386)
- [NOG protein co-treated with entinostat co-treated with the compound co-treated with 4-(5-benzo(1,3)dioxol-5-yl-4-pyridin-2-yl-1H-imidazol-2-yl)benzamide] results in increased expression of TUBB4A mRNA (PMID 27188386)
- [NOG protein co-treated with entinostat co-treated with the compound co-treated with 4-(5-benzo(1,3)dioxol-5-yl-4-pyridin-2-yl-1H-imidazol-2-yl)benzamide] results in increased expression of TYMSOS mRNA (PMID 27188386)
- [NOG protein co-treated with entinostat co-treated with the compound co-treated with 4-(5-benzo(1,3)dioxol-5-yl-4-pyridin-2-yl-1H-imidazol-2-yl)benzamide] results in increased expression of UBASH3B mRNA (PMID 27188386)
- [NOG protein co-treated with entinostat co-treated with the compound co-treated with 4-(5-benzo(1,3)dioxol-5-yl-4-pyridin-2-yl-1H-imidazol-2-yl)benzamide] results in increased expression of UGP2 mRNA (PMID 27188386)
- [NOG protein co-treated with entinostat co-treated with the compound co-treated with 4-(5-benzo(1,3)dioxol-5-yl-4-pyridin-2-yl-1H-imidazol-2-yl)benzamide] results in increased expression of UGT8 mRNA (PMID 27188386)
- [NOG protein co-treated with entinostat co-treated with the compound co-treated with 4-(5-benzo(1,3)dioxol-5-yl-4-pyridin-2-yl-1H-imidazol-2-yl)benzamide] results in increased expression of UNC5B mRNA (PMID 27188386)
- [NOG protein co-treated with entinostat co-treated with the compound co-treated with 4-(5-benzo(1,3)dioxol-5-yl-4-pyridin-2-yl-1H-imidazol-2-yl)benzamide] results in increased expression of USP25 mRNA (PMID 27188386)
- [NOG protein co-treated with entinostat co-treated with the compound co-treated with 4-(5-benzo(1,3)dioxol-5-yl-4-pyridin-2-yl-1H-imidazol-2-yl)benzamide] results in increased expression of USP28 mRNA (PMID 27188386)
- [NOG protein co-treated with entinostat co-treated with the compound co-treated with 4-(5-benzo(1,3)dioxol-5-yl-4-pyridin-2-yl-1H-imidazol-2-yl)benzamide] results in increased expression of USP32P2 mRNA (PMID 27188386)
- [NOG protein co-treated with entinostat co-treated with the compound co-treated with 4-(5-benzo(1,3)dioxol-5-yl-4-pyridin-2-yl-1H-imidazol-2-yl)benzamide] results in increased expression of USP43 mRNA (PMID 27188386)
- [NOG protein co-treated with entinostat co-treated with the compound co-treated with 4-(5-benzo(1,3)dioxol-5-yl-4-pyridin-2-yl-1H-imidazol-2-yl)benzamide] results in increased expression of USP9X mRNA (PMID 27188386)
- [NOG protein co-treated with entinostat co-treated with the compound co-treated with 4-(5-benzo(1,3)dioxol-5-yl-4-pyridin-2-yl-1H-imidazol-2-yl)benzamide] results in increased expression of UTF1 mRNA (PMID 27188386)
- [NOG protein co-treated with entinostat co-treated with the compound co-treated with 4-(5-benzo(1,3)dioxol-5-yl-4-pyridin-2-yl-1H-imidazol-2-yl)benzamide] results in increased expression of VAMP8 mRNA (PMID 27188386)
- [NOG protein co-treated with entinostat co-treated with the compound co-treated with 4-(5-benzo(1,3)dioxol-5-yl-4-pyridin-2-yl-1H-imidazol-2-yl)benzamide] results in increased expression of VASH2 mRNA (PMID 27188386)
- [NOG protein co-treated with entinostat co-treated with the compound co-treated with 4-(5-benzo(1,3)dioxol-5-yl-4-pyridin-2-yl-1H-imidazol-2-yl)benzamide] results in increased expression of VAT1L mRNA (PMID 27188386)
- [NOG protein co-treated with entinostat co-treated with the compound co-treated with 4-(5-benzo(1,3)dioxol-5-yl-4-pyridin-2-yl-1H-imidazol-2-yl)benzamide] results in increased expression of VENTX mRNA (PMID 27188386)
- [NOG protein co-treated with entinostat co-treated with the compound co-treated with 4-(5-benzo(1,3)dioxol-5-yl-4-pyridin-2-yl-1H-imidazol-2-yl)benzamide] results in increased expression of VEPH1 mRNA (PMID 27188386)
- [NOG protein co-treated with entinostat co-treated with the compound co-treated with 4-(5-benzo(1,3)dioxol-5-yl-4-pyridin-2-yl-1H-imidazol-2-yl)benzamide] results in increased expression of VGLL3 mRNA (PMID 27188386)
- [NOG protein co-treated with entinostat co-treated with the compound co-treated with 4-(5-benzo(1,3)dioxol-5-yl-4-pyridin-2-yl-1H-imidazol-2-yl)benzamide] results in increased expression of VHRT mRNA (PMID 27188386)
- [NOG protein co-treated with entinostat co-treated with the compound co-treated with 4-(5-benzo(1,3)dioxol-5-yl-4-pyridin-2-yl-1H-imidazol-2-yl)benzamide] results in increased expression of VRTN mRNA (PMID 27188386)
- [NOG protein co-treated with entinostat co-treated with the compound co-treated with 4-(5-benzo(1,3)dioxol-5-yl-4-pyridin-2-yl-1H-imidazol-2-yl)benzamide] results in increased expression of VSIG10 mRNA (PMID 27188386)
- [NOG protein co-treated with entinostat co-treated with the compound co-treated with 4-(5-benzo(1,3)dioxol-5-yl-4-pyridin-2-yl-1H-imidazol-2-yl)benzamide] results in increased expression of VWA8 mRNA (PMID 27188386)
- [NOG protein co-treated with entinostat co-treated with the compound co-treated with 4-(5-benzo(1,3)dioxol-5-yl-4-pyridin-2-yl-1H-imidazol-2-yl)benzamide] results in increased expression of WFDC2 mRNA (PMID 27188386)
- [NOG protein co-treated with entinostat co-treated with the compound co-treated with 4-(5-benzo(1,3)dioxol-5-yl-4-pyridin-2-yl-1H-imidazol-2-yl)benzamide] results in increased expression of WIF1 mRNA (PMID 27188386)
- [NOG protein co-treated with entinostat co-treated with the compound co-treated with 4-(5-benzo(1,3)dioxol-5-yl-4-pyridin-2-yl-1H-imidazol-2-yl)benzamide] results in increased expression of WNT4 mRNA (PMID 27188386)
- [NOG protein co-treated with entinostat co-treated with the compound co-treated with 4-(5-benzo(1,3)dioxol-5-yl-4-pyridin-2-yl-1H-imidazol-2-yl)benzamide] results in increased expression of WNT8A mRNA (PMID 27188386)
- [NOG protein co-treated with entinostat co-treated with the compound co-treated with 4-(5-benzo(1,3)dioxol-5-yl-4-pyridin-2-yl-1H-imidazol-2-yl)benzamide] results in increased expression of WWOX mRNA (PMID 27188386)
- [NOG protein co-treated with entinostat co-treated with the compound co-treated with 4-(5-benzo(1,3)dioxol-5-yl-4-pyridin-2-yl-1H-imidazol-2-yl)benzamide] results in increased expression of XBP1 mRNA (PMID 27188386)
- [NOG protein co-treated with entinostat co-treated with the compound co-treated with 4-(5-benzo(1,3)dioxol-5-yl-4-pyridin-2-yl-1H-imidazol-2-yl)benzamide] results in increased expression of ZFP42 mRNA (PMID 27188386)
- [NOG protein co-treated with entinostat co-treated with the compound co-treated with 4-(5-benzo(1,3)dioxol-5-yl-4-pyridin-2-yl-1H-imidazol-2-yl)benzamide] results in increased expression of ZHX2 mRNA (PMID 27188386)
- [NOG protein co-treated with entinostat co-treated with the compound co-treated with 4-(5-benzo(1,3)dioxol-5-yl-4-pyridin-2-yl-1H-imidazol-2-yl)benzamide] results in increased expression of ZIC3 mRNA (PMID 27188386)
- [NOG protein co-treated with entinostat co-treated with the compound co-treated with 4-(5-benzo(1,3)dioxol-5-yl-4-pyridin-2-yl-1H-imidazol-2-yl)benzamide] results in increased expression of ZNF165 mRNA (PMID 27188386)
- [NOG protein co-treated with entinostat co-treated with the compound co-treated with 4-(5-benzo(1,3)dioxol-5-yl-4-pyridin-2-yl-1H-imidazol-2-yl)benzamide] results in increased expression of ZNF296 mRNA (PMID 27188386)
- [NOG protein co-treated with entinostat co-treated with the compound co-treated with 4-(5-benzo(1,3)dioxol-5-yl-4-pyridin-2-yl-1H-imidazol-2-yl)benzamide] results in increased expression of ZNF589 mRNA (PMID 27188386)
- [NOG protein co-treated with entinostat co-treated with the compound co-treated with 4-(5-benzo(1,3)dioxol-5-yl-4-pyridin-2-yl-1H-imidazol-2-yl)benzamide] results in increased expression of ZNF600 mRNA (PMID 27188386)
- [NOG protein co-treated with entinostat co-treated with the compound co-treated with 4-(5-benzo(1,3)dioxol-5-yl-4-pyridin-2-yl-1H-imidazol-2-yl)benzamide] results in increased expression of ZNF814 mRNA (PMID 27188386)
- [NOG protein co-treated with entinostat co-treated with the compound co-treated with 4-(5-benzo(1,3)dioxol-5-yl-4-pyridin-2-yl-1H-imidazol-2-yl)benzamide] results in increased expression of ZSCAN10 mRNA (PMID 27188386)
- [NOG protein co-treated with entinostat co-treated with the compound co-treated with 4-(5-benzo(1,3)dioxol-5-yl-4-pyridin-2-yl-1H-imidazol-2-yl)benzamide] results in increased expression of ZYG11A mRNA (PMID 27188386)
- [NOG protein co-treated with mercuric bromide co-treated with the compound co-treated with 4-(5-benzo(1,3)dioxol-5-yl-4-pyridin-2-yl-1H-imidazol-2-yl)benzamide] results in decreased expression of NOS2 mRNA (PMID 27188386)
- [NOG protein co-treated with mercuric bromide co-treated with the compound co-treated with 4-(5-benzo(1,3)dioxol-5-yl-4-pyridin-2-yl-1H-imidazol-2-yl)benzamide] results in decreased expression of NPHP4 mRNA (PMID 27188386)
- [NOG protein co-treated with mercuric bromide co-treated with the compound co-treated with 4-(5-benzo(1,3)dioxol-5-yl-4-pyridin-2-yl-1H-imidazol-2-yl)benzamide] results in decreased expression of NPRL3 mRNA (PMID 27188386)
- [NOG protein co-treated with mercuric bromide co-treated with the compound co-treated with 4-(5-benzo(1,3)dioxol-5-yl-4-pyridin-2-yl-1H-imidazol-2-yl)benzamide] results in decreased expression of NPTX1 mRNA (PMID 27188386)
- [NOG protein co-treated with mercuric bromide co-treated with the compound co-treated with 4-(5-benzo(1,3)dioxol-5-yl-4-pyridin-2-yl-1H-imidazol-2-yl)benzamide] results in decreased expression of NR2F1-AS1 mRNA (PMID 27188386)
- [NOG protein co-treated with mercuric bromide co-treated with the compound co-treated with 4-(5-benzo(1,3)dioxol-5-yl-4-pyridin-2-yl-1H-imidazol-2-yl)benzamide] results in decreased expression of NR2F1 mRNA (PMID 27188386)

Compound: dorsomorphin (MeSH C516138)
